MNXR178024: transport of glucose by PTS

Reaction: beta-D-glucose 6-phosphate [side 1] + pyruvate [side 1] = beta-D-glucose [side 2] + phosphoenolpyruvate [side 1]
Mass and charge balanced. Transport between compartments.
Compounds:
- beta-D-glucose 6-phosphate (MNXM1105856; chebi:58247), C6H11O9P, charge -2, SMILES O=P([O-])([O-])OC[C@H]1O[C@@H](O)[C@H](O)[C@@H](O)[C@@H]1O
- pyruvate (MNXM23; chebi:15361), C3H3O3, charge -1, SMILES CC(=O)C(=O)[O-]
- beta-D-glucose (MNXM1364060; chebi:15903), C6H12O6, charge 0, SMILES OC[C@H]1O[C@@H](O)[C@H](O)[C@@H](O)[C@@H]1O
- phosphoenolpyruvate (MNXM73; chebi:58702), C3H2O6P, charge -3, SMILES C=C(OP(=O)([O-])[O-])C(=O)[O-]

The same reaction in each source database:
- ModelSEED rxn27344 (transport of glucose by PTS; TRANS-RXN-157.cp): Phosphoenolpyruvate [inside] + beta-D-Glucose [outside] = Pyruvate [inside] + beta-D-Glucose 6-phosphate [inside]
